5-Pyridoxate (cpd02901) in ModelSEED biochemistry

formula C8H8NO4, charge -1, mass 182.0; SMILES Cc1ncc(C(=O)[O-])c(CO)c1O; InChIKey VJZTVPVXKYQRJZ-UHFFFAOYSA-M

Synonyms: 3-Hydroxy-4-hydroxymethyl-2-methylpyridine-5-carboxylate; 3-hydroxy-4-hydroxymethyl-2-methylpyridine-5-carboxylate; 5-Pyridoxic acid; 5-hydroxy-4-(hydroxymethyl)-6-methylnicotinate; 5-hydroxy-4-(hydroxymethyl)-6-methylpyridine-3-carboxylate

KEGG C04773; MetaCyc 3-HYDROXY-ETCETERA-CARBOXYLATE, CPD-25922; ChEBI 30960

Formed in:
- H2O + 5-Pyridoxolactone => H+ + 5-Pyridoxate (rxn03149)
- H2O + NAD + Isopyridoxal => NADH + 2 H+ + 5-Pyridoxate (rxn43845, EC 1.2.1.M12)
Consumed in:
- NADPH + O2 + 5-Pyridoxate => NADP + 2-(Acetamidomethylene)-3-(hydroxymethyl)succinate (rxn03139, EC 1.14.12.5, 1.14.13.241)
- NADPH + O2 + 5-Pyridoxate => NADP + 2-(acetamidomethylene)-3-(hydroxymethyl)succinate (rxn48668)